iEcSMS35_1347: Alternate Carbon Metabolism
Organism: Escherichia coli SMS-3-5
189 reactions and 164 genes.

- 3-hydroxycinnamic acid + H+ + Nicotinamide adenine dinucleotide - reduced + O2 → 2,3-dihydroxicinnamic acid + H2O + Nicotinamide adenine dinucleotide in the cytosol. 3-hydroxycinnamate hydroxylase (EC 1.14.13.127), encoded by mhpA. Rhea 27849, 27847; KEGG R06787; MetaNetX MNXR94893.
- 2,3-dihydroxicinnamic acid + O2 → H+ + 2-hydroxy-6-ketononatrienedioate in the cytosol. 2,3-dihydroxycinnamate 1,2-dioxygenase (EC 1.13.11.16), encoded by mhpB. KEGG R06788; MetaNetX MNXR97379.
- H2O + 2-hydroxy-6-ketononatrienedioate → Fumarate + H+ + 2-Oxopent-4-enoate in the cytosol. 2-hydroxy-6-ketononotrienedioate hydrolase (EC 3.7.1.14), encoded by mhpC. MetaNetX MNXR138519.
- H2O + 2-Oxopent-4-enoate → 4-Hydroxy-2-oxopentanoate in the cytosol. 2-oxopent-4-enoate hydratase (EC 4.2.1.80), encoded by mhpD. Rhea 22582, 22581; MetaNetX MNXR126136.
- 4-Hydroxy-2-oxopentanoate → Acetaldehyde + Pyruvate in the cytosol. 4-hydroxy-2-oxopentanoate aldolase (EC 4.1.3.39, 4.1.2.n4), encoded by mhpE. KEGG R00750; MetaNetX MNXR100679.
- Acetaldehyde + H2O + Nicotinamide adenine dinucleotide → Acetate + 2 H+ + Nicotinamide adenine dinucleotide - reduced in the cytosol. Aldehyde dehydrogenase (acetaldehyde, NAD) (EC 1.2.1.3, 1.2.1.5), encoded by puuC. Rhea 25294, 25297; KEGG R00710; MetaNetX MNXR95749.
- Acetaldehyde + H2O + Nicotinamide adenine dinucleotide phosphate → Acetate + 2 H+ + Nicotinamide adenine dinucleotide phosphate - reduced in the cytosol. Aldehyde dehydrogenase (acetaldehyde, NADP) (EC 1.2.1.4, 1.2.1.-, 1.2.1.5), encoded by aldB. Rhea 25298, 25300; KEGG R00711; MetaNetX MNXR95750.
- 2-Dehydro-3-deoxy-D-galactonate 6-phosphate ⇌ Glyceraldehyde 3-phosphate + Pyruvate in the cytosol. 2-dehydro-3-deoxy-6-phosphogalactonate aldolase (EC 4.1.2.21, 4.1.2.55), encoded by EcSMS35_4058. Rhea 24464, 24466; KEGG R01064; MetaNetX MNXR97220.
- D-Tagatose 1,6-biphosphate ⇌ Dihydroxyacetone phosphate + Glyceraldehyde 3-phosphate in the cytosol. Tagatose-bisphosphate aldolase (EC 4.1.2.40), encoded by (EcSMS35_3429 and agaY) or (EcSMS35_0969 and EcSMS35_0968). Rhea 22949, 22950; KEGG R01069; MetaNetX MNXR104798.
- L-Fuculose 1-phosphate ⇌ Dihydroxyacetone phosphate + L-Lactaldehyde in the cytosol. L-fuculose 1-phosphate aldolase (EC 4.1.2.17), encoded by fucA. Rhea 12934, 12936; KEGG R02262; MetaNetX MNXR99470.
- Glycerol 3-phosphate + Nicotinamide adenine dinucleotide phosphate ⇌ Dihydroxyacetone phosphate + H+ + Nicotinamide adenine dinucleotide phosphate - reduced in the cytosol. Glycerol-3-phosphate dehydrogenase (NADP) (EC 1.1.1.94), encoded by EcSMS35_3945. Rhea 11096, 11099; KEGG R00844; MetaNetX MNXR99877.
- L-Rhamnulose 1-phosphate ⇌ Dihydroxyacetone phosphate + L-Lactaldehyde in the cytosol. Rhamnulose-1-phosphate aldolase (EC 4.1.2.19), encoded by rhaD. Rhea 19689, 19691; KEGG R02263; MetaNetX MNXR104043.
- H2O + L-Lactaldehyde + Nicotinamide adenine dinucleotide → 2 H+ + L-Lactate + Nicotinamide adenine dinucleotide - reduced in the cytosol. Lactaldehyde dehydrogenase (EC 1.2.1.22), encoded by aldA. Rhea 14279, 14277; KEGG R01446; MetaNetX MNXR101018.
- H+ + L-Lactaldehyde + Nicotinamide adenine dinucleotide - reduced ⇌ (S)-Propane-1,2-diol + Nicotinamide adenine dinucleotide in the cytosol. Lacaldehyde reductase (S-propane-1,2-diol forming) (EC 1.1.1.77), encoded by fucO. Rhea 15936, 15935; KEGG R02258; MetaNetX MNXR95714.
- Methylisocitrate ⇌ Pyruvate + Succinate in the cytosol. Methylisocitrate lyase (EC 4.1.3.30), encoded by prpB. Rhea 16812, 16811; KEGG R00409; MetaNetX MNXR101415.
- Propanoyl-CoA + Succinate → Propionate (n-C3:0) + Succinyl-CoA in the cytosol. Propanoyl-CoA: succinate CoA-transferase (EC 2.8.3.1), encoded by EcSMS35_3057. MetaNetX MNXR103103.
- ATP + Coenzyme A + Propionate (n-C3:0) → ADP + Phosphate + Propanoyl-CoA in the cytosol. Acetate-CoA ligase (ADP-forming) (EC 6.2.1.13), encoded by acsA. MetaNetX MNXR95221.
- H2O + Oxaloacetate + Propanoyl-CoA → 2-Methylcitrate + Coenzyme A + H+ in the cytosol. 2-methylcitrate synthase (EC 2.3.3.5), encoded by prpC. Rhea 23781, 23780; KEGG R00931; MetaNetX MNXR101417.
- 2-Methylcitrate → Cis-2-Methylaconitate + H2O in the cytosol. 2-methylcitrate dehydratase (EC 4.2.1.79), encoded by prpD. Rhea 17725, 17728; KEGG R04424; MetaNetX MNXR101413.
- Cis-2-Methylaconitate + H2O ⇌ Methylisocitrate in the cytosol. 2-methylisocitrate dehydratase (EC 4.2.1.99), encoded by acnB. Rhea 17943, 17944; KEGG R04425; MetaNetX MNXR101580.
- Phosphate + Propanoyl-CoA → Coenzyme A + Propanoyl phosphate in the cytosol. Phosphate acetyltransferase (EC 2.3.1.8, 2.3.1.222), encoded by pta. Rhea 28046, 28049; KEGG R00921; MetaNetX MNXR102416.
- ADP + Propanoyl phosphate ⇌ ATP + Propionate (n-C3:0) in the cytosol. Propionate kinase (EC 2.7.2.15), encoded by tdcD. MetaNetX MNXR95897.
- Succinyl-CoA → (S)-Methylmalonyl-CoA in the cytosol. Methylmalonyl-CoA mutase, encoded by msm. MetaNetX MNXR101660.
- H+ + (S)-Methylmalonyl-CoA → CO2 + Propanoyl-CoA in the cytosol. Methylmalonyl-CoA decarboxylase (EC 4.1.1.9, 4.1.1.41), encoded by EcSMS35_3055. Rhea 21398, 21397; KEGG R00923; MetaNetX MNXR101656.
- Succinyl-CoA → (R)-Methylmalonyl-CoA in the cytosol. Methylmalonyl-CoA mutase (EC 5.4.99.2), encoded by msm. Rhea 22891, 22888; KEGG R00833; MetaNetX MNXR101661.
- 3-(3-hydroxy-phenyl)propionate + H+ + Nicotinamide adenine dinucleotide - reduced + O2 → 3-(2,3-Dihydroxyphenyl)propanoate + H2O + Nicotinamide adenine dinucleotide in the cytosol. 3-(3-hydroxy-phenyl)propionate hydroxylase (EC 1.14.13.127), encoded by mhpA. Rhea 24786, 24787; KEGG R06786; MetaNetX MNXR94903.
- 3-(2,3-Dihydroxyphenyl)propanoate + O2 → H+ + 2-Hydroxy-6-oxonona-2,4-diene-1,9-dioate in the cytosol. 2,3-dihydroxypheylpropionate 1,2-dioxygenase (EC 1.13.11.16), encoded by mhpB. Rhea 23840, 23843; KEGG R04376; MetaNetX MNXR100695.
- H2O + 2-Hydroxy-6-oxonona-2,4-diene-1,9-dioate → H+ + 2-Oxopent-4-enoate + Succinate in the cytosol. 2-hydroxy-6-ketonona-2,4-dienedioic acid hydrolase (EC 3.7.1.14), encoded by mhpC. MetaNetX MNXR138518.
- D-Ribulose 5-phosphate ⇌ D-Arabinose 5-phosphate in the cytosol. Arabinose-5-phosphate isomerase (EC 5.3.1.13), encoded by kdsD or gutQ. Rhea 23105, 23107; KEGG R01530; MetaNetX MNXR95132.
- 1,4-alpha-D-glucan → Maltohexaose in the cytosol. Alpha-amylase, encoded by amyA. MetaNetX MNXR95153.
- Maltose + Maltohexaose → D-Glucose + Maltoheptaose in the cytosol. Amylomaltase (maltohexaose) (EC 2.4.1.25), encoded by malQ. MetaNetX MNXR95803.
- Acetyl-CoA + D-Glucose ⇌ 6-Acetyl-D-glucose + Coenzyme A in the cytosol. D-glucose O-acetyltransferase (EC 2.3.1.79), encoded by maa. MetaNetX MNXR143129.
- D-Glucose ⇌ D-Fructose in the cytosol. Xylose isomerase (EC 5.3.1.5), encoded by xylA. Rhea 28546, 28547; KEGG R00307; MetaNetX MNXR105254.
- ATP + D-Fructose → ADP + D-Fructose 6-phosphate + H+ in the cytosol. Hexokinase (D-fructose:ATP) (EC 2.7.1.1, 2.7.1.4), encoded by mak. KEGG R00867; MetaNetX MNXR100614.
- Allulose 6-phosphate ⇌ D-Fructose 6-phosphate in the cytosol. Allulose 6-phosphate epimerase (EC 5.1.3.-), encoded by alsE. KEGG R09031; MetaNetX MNXR95774.
- D-Fructose 6-phosphate + H2O → D-Fructose + Phosphate in the cytosol. D-fructose 6-phosphate phosphatase, encoded by supH. MetaNetX MNXR99077.
- D-Mannitol 1-phosphate + Nicotinamide adenine dinucleotide ⇌ D-Fructose 6-phosphate + H+ + Nicotinamide adenine dinucleotide - reduced in the cytosol. Mannitol-1-phosphate 5-dehydrogenase (EC 1.1.1.17), encoded by mtlD. Rhea 19664, 19663; KEGG R02703; MetaNetX MNXR101311.
- D-Mannose 6-phosphate ⇌ D-Fructose 6-phosphate in the cytosol. Mannose-6-phosphate isomerase (EC 5.3.1.8), encoded by manA. KEGG R01819; MetaNetX MNXR101382.
- Nicotinamide adenine dinucleotide + D-Sorbitol 6-phosphate ⇌ D-Fructose 6-phosphate + H+ + Nicotinamide adenine dinucleotide - reduced in the cytosol. Sorbitol-6-phosphate dehydrogenase (EC 1.1.1.140), encoded by srlD. Rhea 19840, 19839; KEGG R05607; MetaNetX MNXR104285.
- Maltoheptaose + Phosphate ⇌ D-Glucose 1-phosphate + Maltohexaose in the cytosol. Maltodextrin phosphorylase (maltoheptaose) (EC 2.4.1.1), encoded by malP. MetaNetX MNXR101634.
- Maltopentaose + Phosphate ⇌ D-Glucose 1-phosphate + Maltotetraose in the cytosol. Maltodextrin phosphorylase (maltopentaose) (EC 2.4.1.1), encoded by malP. Rhea 29650, 29647; MetaNetX MNXR101632.
- Maltohexaose + Phosphate ⇌ D-Glucose 1-phosphate + Maltopentaose in the cytosol. Maltodextrin phosphorylase (maltohexaose) (EC 2.4.1.1), encoded by malP. Rhea 29683, 29684; MetaNetX MNXR101633.
- D-Glucose 1-phosphate ⇌ D-Glucose 6-phosphate in the cytosol. Phosphoglucomutase (EC 5.4.2.2, 5.4.2.8, 5.4.2.5), encoded by EcSMS35_2812 or pgm. KEGG R08639; MetaNetX MNXR102548.
- D-Glucose 6-phosphate + UDPglucose → H+ + Alpha,alpha'-Trehalose 6-phosphate + UDP in the cytosol. Alpha,alpha-trehalose-phosphate synthase (UDP-forming) (EC 2.4.1.15), encoded by otsA. Rhea 18890, 18891; KEGG R00836, R06043; MetaNetX MNXR143415.
- H2O + Alpha,alpha'-Trehalose 6-phosphate → D-Glucose 6-phosphate + D-Glucose in the cytosol. Trehalose-6-phosphate hydrolase (EC 3.2.1.93, 3.2.1.122), encoded by treC. Rhea 23009, 23010; KEGG R06113, R00837; MetaNetX MNXR104925.
- H2O + Alpha,alpha'-Trehalose 6-phosphate → Phosphate + Trehalose in the cytosol. Trehalose-phosphatase (EC 3.1.3.12), encoded by otsB. Rhea 23420, 23423; KEGG R02778, R06228; MetaNetX MNXR104926.
- H2O + Trehalose → 2 D-Glucose in the cytosol. Alpha,alpha-trehalase (EC 3.2.1.28), encoded by treF. Rhea 20868, 20869; KEGG R00010, R06103; MetaNetX MNXR95163.
- Alpha-D-Galactose 1-phosphate + UDPglucose ⇌ D-Glucose 1-phosphate + UDPgalactose in the cytosol. UDPglucose--hexose-1-phosphate uridylyltransferase (EC 2.7.7.12), encoded by galT. Rhea 13989, 13991; KEGG R00955; MetaNetX MNXR143436.
- UDPglucose ⇌ UDPgalactose in the cytosol. UDPglucose 4-epimerase (EC 5.1.3.2), encoded by galE. Rhea 22170, 22168; KEGG R00291; MetaNetX MNXR143428.
- Maltose + Maltopentaose → D-Glucose + Maltohexaose in the cytosol. Amylomaltase (maltopentaose) (EC 2.4.1.25), encoded by malQ. MetaNetX MNXR95802.
- H2O + Maltohexaose → D-Glucose + Maltopentaose in the cytosol. Maltodextrin glucosidase (maltohexaose) (EC 3.2.1.20), encoded by malZ. MetaNetX MNXR101622.
- H2O + Maltopentaose → D-Glucose + Maltotetraose in the cytosol. Maltodextrin glucosidase (maltopentaose) (EC 3.2.1.20, 3.2.1.74), encoded by malZ. MetaNetX MNXR101621.
- Maltose + Maltotetraose → D-Glucose + Maltopentaose in the cytosol. Amylomaltase (maltotetraose) (EC 2.4.1.25), encoded by malQ. MetaNetX MNXR95801.
- H2O + Maltotetraose → D-Glucose + Maltotriose in the cytosol. Maltodextrin glucosidase (maltotetraose), encoded by malZ. MetaNetX MNXR101620.
- Maltose + Maltotriose → D-Glucose + Maltotetraose in the cytosol. Amylomaltase (maltotriose) (EC 2.4.1.25), encoded by malQ. MetaNetX MNXR95800.
- H2O + Maltotriose → D-Glucose + Maltose in the cytosol. Maltodextrin glucosidase (maltotriose) (EC 3.2.1.20), encoded by malZ. MetaNetX MNXR101619.
- Acetyl-CoA + Maltose ⇌ Acetyl-maltose + Coenzyme A in the cytosol. Maltose O-acetyltransferase (EC 2.3.1.79), encoded by maa. KEGG R01556, R06251; MetaNetX MNXR101351.
- H2O + Maltoheptaose → D-Glucose + Maltohexaose in the cytosol. Maltodextrin glucosidase (maltoheptaose) (EC 3.2.1.20), encoded by malZ. MetaNetX MNXR101623.
- 1,4-alpha-D-glucan → Maltohexaose in the periplasm. Alpha-amylase (periplasm), encoded by malS. MetaNetX MNXR95153.
- Arbutin 6-phosphate + H2O → D-Glucose 6-phosphate + Hydroquinone in the cytosol. Arbutin 6-phosphate glucohydrolase (EC 3.2.1.86), encoded by bglA. MetaNetX MNXR95165.
- Acetoacetate + Acetyl-CoA → Acetoacetyl-CoA + Acetate in the cytosol. Acetyl-CoA:acetoacetyl-CoA transferase (EC 2.8.3.9, 2.8.3.8), encoded by pcaI and EcSMS35_2371. Rhea 27809, 27807; KEGG R01359; MetaNetX MNXR95193.
- N-acetylmuramate 6-phosphate + H2O → N-Acetyl-D-glucosamine 6-phosphate + D-Lactate in the cytosol. N-acetylmuramate 6-phosphate hydrolase (EC 4.2.1.126), encoded by murQ. Rhea 26411, 26410; KEGG R08555; MetaNetX MNXR95273.
- N-Acetyl-D-glucosamine 6-phosphate + H2O → Acetate + D-Glucosamine 6-phosphate in the cytosol. N-acetylglucosamine-6-phosphate deacetylase (EC 3.5.1.25), encoded by nagA2. Rhea 22936, 22938; KEGG R02059; MetaNetX MNXR95528.
- D-Glucosamine 6-phosphate + H2O → D-Fructose 6-phosphate + Ammonium in the cytosol. Glucosamine-6-phosphate deaminase (EC 3.5.99.6), encoded by nagB. KEGG R00765; MetaNetX MNXR99905.
- N-Acetyl-D-mannosamine 6-phosphate ⇌ N-Acetyl-D-glucosamine 6-phosphate in the cytosol. N-acetylmannosamine 6-phosphate epimerase (EC 5.1.3.9), encoded by EcSMS35_3518. Rhea 25259, 25257; KEGG R02087; MetaNetX MNXR95804.
- N-Acetylneuraminate → N-Acetyl-D-mannosamine + Pyruvate in the cytosol. N-Acetylneuraminate lyase (EC 4.1.3.3), encoded by nanA. Rhea 23297, 23298; KEGG R01811; MetaNetX MNXR95296.
- N-Acetyl-D-mannosamine + ATP → N-Acetyl-D-mannosamine 6-phosphate + ADP + H+ in the cytosol. N-acetyl-D-mannosamine kinase (EC 2.7.1.60), encoded by EcSMS35_3517. Rhea 25253, 25256; KEGG R02705; MetaNetX MNXR95805.
- Adenosine + H2O → Adenine + D-Ribose in the cytosol. Adenosine hydrolase (EC 3.2.2.8, 3.2.2.7, 3.2.2.1), encoded by rihC. Rhea 18672, 18671; KEGG R01245; MetaNetX MNXR95459.
- ATP + D-Ribose → ADP + H+ + Alpha-D-Ribose 5-phosphate in the cytosol. Ribokinase (EC 2.7.1.15), encoded by rbsK. MetaNetX MNXR103431.
- Alpha-D-Ribose 1-phosphate ⇌ Alpha-D-Ribose 5-phosphate in the cytosol. Phosphopentomutase (EC 5.4.2.7, 5.4.2.2), encoded by EcSMS35_3656 or deoB. MetaNetX MNXR103115.
- H2O + Alpha-D-Ribose 5-phosphate → Phosphate + D-Ribose in the cytosol. Ribose 5-phosphate phosphatase, encoded by supH. MetaNetX MNXR103410.
- D-Altronate → 2-Dehydro-3-deoxy-D-gluconate + H2O in the cytosol. Altronate hydrolase (EC 4.2.1.7), encoded by uxaA. Rhea 15959, 15960; KEGG R01540; MetaNetX MNXR138045.
- 2-Dehydro-3-deoxy-D-gluconate + ATP → 2-Dehydro-3-deoxy-D-gluconate 6-phosphate + ADP + H+ in the cytosol. 2-dehydro-3-deoxygluconokinase (EC 2.7.1.45, 2.7.1.178), encoded by kdgK. Rhea 14799, 14797; KEGG R01541; MetaNetX MNXR138209.
- D-Glyceraldehyde + H+ + Nicotinamide adenine dinucleotide - reduced ⇌ Glycerol + Nicotinamide adenine dinucleotide in the cytosol. Alcohol dehydrogenase (glycerol) (EC 1.1.1.72, 1.1.1.21), encoded by adhC. Rhea 30029, 30027; KEGG R01036; MetaNetX MNXR95709.
- Glycerol + Nicotinamide adenine dinucleotide → Dihydroxyacetone + H+ + Nicotinamide adenine dinucleotide - reduced in the cytosol. Glycerol dehydrogenase (EC 1.1.1.6), encoded by gldA. Rhea 13770, 13772; KEGG R01034; MetaNetX MNXR100326.
- Dihydroxyacetone + Phosphoenolpyruvate → Dihydroxyacetone phosphate + Pyruvate in the cytosol. Dihydroxyacetone phosphotransferase (EC 2.7.1.121), encoded by dhaK and dhaL and dhaM and ptsH and ptsI. Rhea 18383, 18382; KEGG R01012; MetaNetX MNXR97364.
- ATP + Glycerol → ADP + Glycerol 3-phosphate + H+ in the cytosol. Glycerol kinase (EC 2.7.1.30), encoded by glpK. Rhea 21644, 21645; KEGG R00847; MetaNetX MNXR100348.
- Glycerol 3-phosphate + H2O → Glycerol + Phosphate in the cytosol. Glycerol-3-phosphatase (EC 3.1.3.2, 3.1.3.21), encoded by supH. KEGG R00841; MetaNetX MNXR99894.
- H2O + Nicotinamide adenine dinucleotide phosphate + Propanal → 2 H+ + Nicotinamide adenine dinucleotide phosphate - reduced + Propionate (n-C3:0) in the cytosol. Aldehyde dehydrogenase (propanal, NADP), encoded by aldB. MetaNetX MNXR95754.
- Butanal + H2O + Nicotinamide adenine dinucleotide → Butyrate (n-C4:0) + 2 H+ + Nicotinamide adenine dinucleotide - reduced in the cytosol. Aldehyde dehydrogenase (butanal, NAD), no gene assigned. MetaNetX MNXR95755.
- Acetyl-CoA + Butyrate (n-C4:0) → Acetate + Butanoyl-CoA in the cytosol. Acetyl-CoA:butyrate-CoA transferase (EC 2.8.3.8), encoded by pcaI and EcSMS35_2371. MetaNetX MNXR96217.
- D-Allose + ATP → ADP + D-Allose 6-phosphate + H+ in the cytosol. Allose kinase (EC 2.7.1.55), encoded by alsK. KEGG R03576; MetaNetX MNXR95765.
- D-Allose 6-phosphate ⇌ Allulose 6-phosphate in the cytosol. Allose 6-phosphate isomerase (EC 5.3.1.6), encoded by rpiB. Rhea 28430, 28433; KEGG R09030; MetaNetX MNXR95766.
- Allantoate + 2 H2O + 2 H+ → CO2 + 2 Ammonium + (-)-Ureidoglycolate in the cytosol. Allantoate amidohydrolase (EC 3.5.3.9), encoded by allC. Rhea 32279, 32281; MetaNetX MNXR95768.
- Nicotinamide adenine dinucleotide + (-)-Ureidoglycolate → H+ + Nicotinamide adenine dinucleotide - reduced + Oxalureate in the cytosol. Ureidoglycolate dehydrogenase (EC 1.1.1.154, 1.1.1.350), encoded by allD. Rhea 15330, 15331; KEGG R02935; MetaNetX MNXR105152.
- L-Arabinose ⇌ L-Ribulose in the cytosol. L-arabinose isomerase (EC 5.3.1.4, 5.3.1.5), encoded by araA. MetaNetX MNXR95922.
- ATP + L-Ribulose → ADP + H+ + L-Ribulose 5-phosphate in the cytosol. L-ribulokinase (L-ribulose) (EC 2.7.1.16), encoded by araB. Rhea 22075, 22072; KEGG R02439; MetaNetX MNXR103433.
- L-Ribulose 5-phosphate ⇌ D-Xylulose 5-phosphate in the cytosol. L-ribulose-phosphate 4-epimerase (EC 5.1.3.4), encoded by ulaF or sgbE or araD. Rhea 22370, 22371; KEGG R05850; MetaNetX MNXR103434.
- Trans-Cinnamate + H+ + Nicotinamide adenine dinucleotide - reduced + O2 → Cis-3-(3-carboxyethenyl)-3,5-cyclohexadiene-1,2-diol + Nicotinamide adenine dinucleotide in the cytosol. Cinnamate dioxygenase (EC 1.14.12.19), encoded by hcaE and hcaF and hcaC and hcaD. Rhea 25060, 25058; KEGG R06783; MetaNetX MNXR96722.
- Cis-3-(3-carboxyethenyl)-3,5-cyclohexadiene-1,2-diol + Nicotinamide adenine dinucleotide → 2,3-dihydroxicinnamic acid + H+ + Nicotinamide adenine dinucleotide - reduced in the cytosol. 2,3-dihydroxycinnamate dehydrogenase (EC 1.3.1.87), encoded by hcaB. Rhea 25068, 25067; KEGG R06785; MetaNetX MNXR97378.
- L-ascorbate-6-phosphate + H2O → 3-keto-L-gulonate-6-phosphate + H+ in the cytosol. L-ascorbate 6-phosphate lactonase (EC 3.1.1.-), encoded by EcSMS35_4663. Rhea 28803, 28804; KEGG R07677; MetaNetX MNXR138067.
- 3-keto-L-gulonate-6-phosphate + H+ → CO2 + L-Xylulose 5-phosphate in the cytosol. 3-keto-L-gulonate 6-phosphate decarboxylase (EC 4.1.1.85), encoded by EcSMS35_4667 or sgbH. Rhea 14353, 14356; KEGG R07125; MetaNetX MNXR100935.
- L-Xylulose 5-phosphate → L-Ribulose 5-phosphate in the cytosol. L-xylulose 5-phosphate 3-epimerase (EC 5.-.-.-, 5.1.3.22), encoded by ulaE. Rhea 18498, 18500; KEGG R03244; MetaNetX MNXR105224.
- Cytidine + H2O → Cytosine + D-Ribose in the cytosol. Cytidine hydrolase (EC 3.2.2.3, 3.2.2.8), encoded by EcSMS35_2309 or EcSMS35_0672 or rihC. Rhea 27958, 27959; KEGG R02137; MetaNetX MNXR97040.
- 2,3-diaminopropionate + H2O → 2 Ammonium + Pyruvate in the cytosol. 2,3-diaminopropionate amonnia lyase (EC 4.3.1.15), encoded by EcSMS35_3004. Rhea 22085, 22087; KEGG R00195; MetaNetX MNXR97138.
- Diacetylchitobiose-6-phosphate + H2O → N-Acetyl-D-glucosamine 6-phosphate + N-Acetyl-D-glucosamine in the cytosol. Diacetylchitobiose-6-phosphate hydrolase, encoded by chbF. MetaNetX MNXR96671.
- 2,3-Dioxo-L-gulonate + H+ + Nicotinamide adenine dinucleotide - reduced → 3-Dehydro-L-gulonate + Nicotinamide adenine dinucleotide in the cytosol. 2,3 dioxo-L-gulonate reductase (EC 1.1.1.130), encoded by dlgD. Rhea 21927, 21925; KEGG R02637; MetaNetX MNXR97688.
- 3-Dehydro-L-gulonate + ATP → 3-keto-L-gulonate-6-phosphate + ADP + H+ in the cytosol. 3-keto-L-gulonate kinase (EC 2.7.1.53), encoded by lyx. Rhea 28222, 28223; KEGG R07127; MetaNetX MNXR94909.
- D-tartrate → H2O + Oxaloacetate in the cytosol. D(-)-tartrate dehydratase (EC 4.2.1.81), encoded by fumA. Rhea 18289, 18291; KEGG R00340; MetaNetX MNXR97802.
- 6,7-Dihydropteridine + 3 H+ + Nicotinamide adenine dinucleotide phosphate - reduced → Nicotinamide adenine dinucleotide phosphate + 5,6,7,8-tetrahydropteridine in the cytosol. Dihydropteridine reductase (EC 1.5.1.34), encoded by nfnB. Rhea 17867, 17866; KEGG R07355; MetaNetX MNXR97443. Closed in the default model.
- 6,7-Dihydropteridine + 3 H+ + Nicotinamide adenine dinucleotide - reduced → Nicotinamide adenine dinucleotide + 5,6,7,8-tetrahydropteridine in the cytosol. Dihydropteridine reductase (NADH) (EC 1.5.1.34), encoded by nfnB. Rhea 17871, 17869; KEGG R07354; MetaNetX MNXR97444. Closed in the default model.
- 2,5-diketo-D-gluconate + H+ + Nicotinamide adenine dinucleotide phosphate - reduced → 2-Dehydro-L-gulonate + Nicotinamide adenine dinucleotide phosphate in the cytosol. 2,5-diketo-D-gluconate reductase, encoded by dkgB or dkgA. MetaNetX MNXR97489.
- 2-Dehydro-L-gulonate + H+ + Nicotinamide adenine dinucleotide - reduced → D-Gluconate + Nicotinamide adenine dinucleotide in the cytosol. 2-Dehydro-L-gulonate reductase to gluconate (NADH), encoded by tkrA. MetaNetX MNXR94785.
- 5-Dehydro-D-gluconate + H+ + Nicotinamide adenine dinucleotide phosphate - reduced ⇌ D-Gluconate + Nicotinamide adenine dinucleotide phosphate in the cytosol. 5-dehydro-D-gluconate reductase (EC 1.1.1.69), encoded by idnO. Rhea 23937, 23939; KEGG R01740; MetaNetX MNXR95065.
- ATP + D-Gluconate → 6-Phospho-D-gluconate + ADP + H+ in the cytosol. Gluconokinase (EC 2.7.1.12), encoded by idnK or gntK. Rhea 19434, 19436; KEGG R01737; MetaNetX MNXR100390.
- 2-Dehydro-L-gulonate + H+ + Nicotinamide adenine dinucleotide phosphate - reduced → D-Gluconate + Nicotinamide adenine dinucleotide phosphate in the cytosol. 2-Dehydro-L-gulonate reductase to gluconate (NADPH), encoded by tkrA. MetaNetX MNXR94786.
- 2-Dehydro-L-gulonate + H+ + Nicotinamide adenine dinucleotide - reduced → L-Idonate + Nicotinamide adenine dinucleotide in the cytosol. 2-dehydro-L-gulonate reductase (NADH), encoded by tkrA. MetaNetX MNXR94787.
- 5-Dehydro-D-gluconate + H+ + Nicotinamide adenine dinucleotide - reduced ⇌ L-Idonate + Nicotinamide adenine dinucleotide in the cytosol. L-idonate 5-dehydrogenase (EC 1.1.1.264, 1.1.1.366), encoded by idnD. Rhea 21175, 21173; KEGG R05683; MetaNetX MNXR100801.
- 2-Dehydro-L-gulonate + H+ + Nicotinamide adenine dinucleotide phosphate - reduced → L-Idonate + Nicotinamide adenine dinucleotide phosphate in the cytosol. 2-dehydro-L-gulonate reductase (NADPH), encoded by tkrA. MetaNetX MNXR94788.
- 2,5-diketo-D-gluconate + H+ + Nicotinamide adenine dinucleotide - reduced → 5-Dehydro-D-gluconate + Nicotinamide adenine dinucleotide in the cytosol. 2,5-diketo-D-gluconate reductase (NADH), encoded by tkrA. Rhea 30103, 30105; MetaNetX MNXR97490.
- 5-Dehydro-D-gluconate + H+ + Nicotinamide adenine dinucleotide phosphate - reduced → L-Idonate + Nicotinamide adenine dinucleotide phosphate in the cytosol. L-indonate 5-dehydrogenase (NADP) (EC 1.1.1.264), encoded by idnD. Rhea 21176, 21179; KEGG R05684; MetaNetX MNXR100802.
- 2,5-diketo-D-gluconate + H+ + Nicotinamide adenine dinucleotide phosphate - reduced → 5-Dehydro-D-gluconate + Nicotinamide adenine dinucleotide phosphate in the cytosol. 2,5-diketo-D-gluconate reductase (NADPH) (EC 1.1.1.215), encoded by tkrA. Rhea 27637, 27635; KEGG R08879; MetaNetX MNXR97491.
- L-Fucose ⇌ L-fuculose in the cytosol. L-fucose isomerase (EC 5.3.1.3), encoded by fucI. MetaNetX MNXR99468.
- ATP + L-fuculose → ADP + L-Fuculose 1-phosphate + H+ in the cytosol. L-fuculokinase (EC 2.7.1.51), encoded by fucK. Rhea 12376, 12378; KEGG R03241; MetaNetX MNXR99469.
- Glycerol 2-phosphate + H2O → Glycerol + Phosphate in the cytosol. Glycerol-2-phosphate phosphatase (EC 3.1.3.19), encoded by suhB. Rhea 13106, 13108; KEGG R01043; MetaNetX MNXR99852.
- Glycerol 2-phosphate + H2O → Glycerol + Phosphate in the periplasm. Glycerol 2-phosphate phosphatase (periplasmic) (EC 3.1.3.19), encoded by aphA. Rhea 13106, 13108; KEGG R01043; MetaNetX MNXR99852.
- ATP + D-Fructose 1-phosphate → ADP + D-Fructose 1,6-bisphosphate + H+ in the cytosol. Fructose-1-phosphate kinase (EC 2.7.1.56), encoded by fruK. Rhea 14216, 14213; MetaNetX MNXR99652.
- D-Galactarate → 5-Dehydro-4-deoxy-D-glucarate + H2O in the cytosol. Galactarate dehydratase (EC 4.2.1.42), encoded by garD. Rhea 16008, 16006; KEGG R05608; MetaNetX MNXR99955.
- 5-Dehydro-4-deoxy-D-glucarate → 2-Hydroxy-3-oxopropanoate + Pyruvate in the cytosol. 5-dehydro-4-deoxyglucarate aldolase (EC 4.1.2.20), encoded by garL. Rhea 27727, 27726; KEGG R02754; MetaNetX MNXR100219.
- Hydroxypyruvate ⇌ 2-Hydroxy-3-oxopropanoate in the cytosol. Hydroxypyruvate isomerase (EC 5.3.1.22), encoded by hyi. Rhea 11955, 11954; KEGG R01394; MetaNetX MNXR100692.
- 2-Hydroxy-3-oxopropanoate + H+ + Nicotinamide adenine dinucleotide - reduced ⇌ (R)-Glycerate + Nicotinamide adenine dinucleotide in the cytosol. Tartronate semialdehyde reductase (EC 1.1.1.60), encoded by EcSMS35_0552 or garR. Rhea 18846, 18845; KEGG R01745; MetaNetX MNXR100682.
- L-Galactonate + Nicotinamide adenine dinucleotide → H+ + Nicotinamide adenine dinucleotide - reduced + D-Tagaturonate in the cytosol. L-galactonate oxidoreductase (EC 1.1.1.), encoded by EcSMS35_4903. Rhea 30184, 30186; MetaNetX MNXR99956.
- D-Galacturonate ⇌ D-Tagaturonate in the cytosol. Glucuronate isomerase (D-galacturonate) (EC 5.3.1.12), encoded by uxaC. KEGG R01983; MetaNetX MNXR100469.
- D-Altronate + Nicotinamide adenine dinucleotide ⇌ H+ + Nicotinamide adenine dinucleotide - reduced + D-Tagaturonate in the cytosol. Tagaturonate reductase (EC 1.1.1.58), encoded by uxaB. Rhea 17816, 17814; KEGG R02555; MetaNetX MNXR104710.
- D-Galactonate → 2-Dehydro-3-deoxy-D-galactonate + H2O in the cytosol. Galactonate dehydratase (EC 4.2.1.140, 4.2.1.6), encoded by EcSMS35_4057. Rhea 18651, 18652; KEGG R03033; MetaNetX MNXR99957.
- 2-Dehydro-3-deoxy-D-galactonate + ATP → 2-Dehydro-3-deoxy-D-galactonate 6-phosphate + ADP + H+ in the cytosol. 2-dehydro-3-deoxygalactonokinase (EC 2.7.1.58, 2.7.1.178), encoded by dgoK_1. Rhea 16527, 16525; KEGG R03387; MetaNetX MNXR97213.
- Beta D-Galactose → D-Galactose in the periplasm. Aldose-1-epimerase (EC 5.1.3.3), encoded by galM. Rhea 28677, 28675; MetaNetX MNXR99987.
- H2O + Melibiose → D-Galactose + D-Glucose in the cytosol. A-galactosidase (melibiose) (EC 3.2.1.22), encoded by melA. MetaNetX MNXR138470.
- ATP + D-Galactose ⇌ ADP + Alpha-D-Galactose 1-phosphate + H+ in the cytosol. Galactokinase (EC 2.7.1.6), encoded by wcaK or galK. Rhea 13556, 13554; KEGG R01092; MetaNetX MNXR99985.
- D-Glucarate → 5-Dehydro-4-deoxy-D-glucarate + H2O in the cytosol. Glucarate dehydratase (EC 4.2.1.40), encoded by EcSMS35_2926 or EcSMS35_2925. Rhea 14574, 14576; KEGG R02752; MetaNetX MNXR100220.
- Galactitol 1-phosphate + Nicotinamide adenine dinucleotide ⇌ H+ + Nicotinamide adenine dinucleotide - reduced + D-Tagatose 6-phosphate in the cytosol. Galactitol-1-phosphate dehydrogenase (EC 1.1.1.251), encoded by gatD. KEGG R05571; MetaNetX MNXR100275.
- ATP + D-Tagatose 6-phosphate → ADP + H+ + D-Tagatose 1,6-biphosphate in the cytosol. Phosphofructokinase (EC 2.7.1.11, 2.7.1.144, 2.7.1.56), encoded by pfkA. Rhea 12420, 12421; KEGG R03236; MetaNetX MNXR102509.
- D-Glucuronate ⇌ D-Fructuronate in the cytosol. Glucuronate isomerase (D-glucuronate) (EC 5.3.1.12), encoded by uxaC. Rhea 13051, 13050; KEGG R01482; MetaNetX MNXR100468.
- D-Mannonate + Nicotinamide adenine dinucleotide ⇌ D-Fructuronate + H+ + Nicotinamide adenine dinucleotide - reduced in the cytosol. Mannonate oxidoreductase (EC 1.1.1.57), encoded by uxuB. Rhea 15729, 15732; KEGG R02454; MetaNetX MNXR101389.
- H+ + Hydroxypyruvate + Nicotinamide adenine dinucleotide - reduced → (R)-Glycerate + Nicotinamide adenine dinucleotide in the cytosol. Hydroxypyruvate reductase (NADH) (EC 1.1.1.26, 1.1.1.29, 1.1.1.81), encoded by EcSMS35_2100 or tkrA. Rhea 17906, 17907; KEGG R01388; MetaNetX MNXR100325.
- H+ + Hydroxypyruvate + Nicotinamide adenine dinucleotide phosphate - reduced → (R)-Glycerate + Nicotinamide adenine dinucleotide phosphate in the cytosol. Hydroxypyruvate reductase (NADPH) (EC 1.1.1.79, 1.1.1.81), encoded by EcSMS35_2100 or tkrA. Rhea 18660, 18659; KEGG R01392; MetaNetX MNXR100336.
- Acetyl-CoA + Hexanoate (n-C6:0) → Acetate + Hexanoyl-CoA (n-C6:0CoA) in the cytosol. Acetyl-CoA:hexanoate-CoA transferase (EC 2.8.3.8), encoded by pcaI and EcSMS35_2371. MetaNetX MNXR100751.
- H2O + Lactose → D-Galactose + D-Glucose in the cytosol. B-galactosidase (EC 3.2.1.23, 3.2.1.108), encoded by lacZ. Rhea 10077, 10078; KEGG R06114, R01100; MetaNetX MNXR101000.
- H2O + Lactose → D-Galactose + D-Glucose in the periplasm. B-galactosidase (EC 3.2.1.23, 3.2.1.108), encoded by bglX. Rhea 10077, 10078; KEGG R06114, R01100; MetaNetX MNXR101000.
- L-Lyxose → L-Xylulose in the cytosol. Lyxose isomerase (EC 5.3.1.-), encoded by rhaA. KEGG R01906; MetaNetX MNXR138561.
- ATP + L-Xylulose → ADP + H+ + L-Xylulose 5-phosphate in the cytosol. L-xylulokinase (EC 2.7.1.53), encoded by araB or lyx. Rhea 18871, 18872; KEGG R01901; MetaNetX MNXR138925.
- D-Malate + Nicotinamide adenine dinucleotide → CO2 + Nicotinamide adenine dinucleotide - reduced + Pyruvate in the cytosol. Malate decarboxylating oxidoreductase (decarboxylating) (EC 1.1.1.83), encoded by ttuC. Rhea 18366, 18365; KEGG R00215; MetaNetX MNXR101339.
- D-Mannonate → 2-Dehydro-3-deoxy-D-gluconate + H2O in the cytosol. D-mannonate hydrolyase (EC 4.2.1.8), encoded by uxuA. Rhea 20098, 20097; KEGG R05606; MetaNetX MNXR138624.
- 2-Oxobutanoate + Coenzyme A → Formate + Propanoyl-CoA in the cytosol. 2-Oxobutanoate formate lyase (EC 2.3.1.54), encoded by ((pflA and pflB2) and grcA) or (pflA and pflB2) or (pflA and pflB1). Rhea 28055, 28056; KEGG R06987; MetaNetX MNXR102135.
- Formyl-CoA(4-) + Oxalate ⇌ Formate + Oxalyl-CoA in the cytosol. Formyl-CoA Transferase (EC 2.8.3.16), encoded by frc. Rhea 16546, 16545; KEGG R07290; MetaNetX MNXR99616.
- H+ + Oxalyl-CoA → CO2 + Formyl-CoA(4-) in the cytosol. Oxalyl-CoA decarboxylase (EC 4.1.1.8), encoded by EcSMS35_2523. Rhea 19335, 19336; KEGG R01908; MetaNetX MNXR102239.
- 2-Deoxy-D-ribose 1-phosphate ⇌ 2-Deoxy-D-ribose 5-phosphate in the cytosol. Phosphopentomutase 2 (deoxyribose) (EC 5.4.2.7), encoded by deoB. Rhea 25208, 27660; KEGG R02749; MetaNetX MNXR103116.
- 2-Deoxy-D-ribose 5-phosphate → Acetaldehyde + Glyceraldehyde 3-phosphate in the cytosol. Deoxyribose-phosphate aldolase (EC 4.1.2.4), encoded by deoC. Rhea 12823, 12822; KEGG R01066; MetaNetX MNXR97787.
- H+ + Nicotinamide adenine dinucleotide - reduced + O2 + Phenylpropanoate → Cis-3-(3-carboxyethyl)-3,5-cyclohexadiene-1,2-diol + Nicotinamide adenine dinucleotide in the cytosol. Phenylpropanoate Dioxygenase (EC 1.14.12.19), encoded by hcaE and hcaF and hcaC and hcaD. Rhea 20359, 20357; MetaNetX MNXR103134.
- Cis-3-(3-carboxyethyl)-3,5-cyclohexadiene-1,2-diol + Nicotinamide adenine dinucleotide → 3-(2,3-Dihydroxyphenyl)propanoate + H+ + Nicotinamide adenine dinucleotide - reduced in the cytosol. 2,3-dihydroxyphenylpropionate dehydrogenase (EC 1.3.1.87), encoded by hcaB. Rhea 25065, 25062; MetaNetX MNXR97434.
- D-Mannose 1-phosphate ⇌ D-Mannose 6-phosphate in the cytosol. Phosphomannomutase (EC 5.4.2.8), encoded by cpsG. Rhea 11141, 11143; KEGG R01818; MetaNetX MNXR101729.
- H2O + D-Mannose 6-phosphate → D-Mannose + Phosphate in the cytosol. Mannose 6-phosphate phosphatase, encoded by supH. Rhea 28556, 28557; MetaNetX MNXR101671.
- ATP + D-Mannose → ADP + H+ + D-Mannose 6-phosphate in the cytosol. Hexokinase (D-mannose:ATP) (EC 2.7.1.1, 2.7.1.7), no gene assigned. Rhea 11028, 11030; KEGG R01326; MetaNetX MNXR95795.
- 2-Phosphoglycolate + H2O → Glycolate + Phosphate in the cytosol. Phosphoglycolate phosphatase (EC 3.1.3.18), encoded by gph. Rhea 14369, 14371; KEGG R01334; MetaNetX MNXR102543.
- Glycolate + Ubiquinone-8 → Glyoxylate + Ubiquinol-8 in the cytosol. Glycolate oxidase, encoded by glcD and glcF and glcE. MetaNetX MNXR100339.
- Glycolate + Menaquinone 8 → Glyoxylate + Menaquinol 8 in the cytosol. Glycolate oxidase, encoded by glcD and glcF and glcE. MetaNetX MNXR100340.
- 2-Demethylmenaquinone 8 + Glycolate → 2-Demethylmenaquinol 8 + Glyoxylate in the cytosol. Glycolate oxidase, encoded by glcD and glcF and glcE. MetaNetX MNXR100341.
- L-Rhamnose ⇌ L-Rhamnulose in the cytosol. L-rhamnose isomerase (EC 5.3.1.14), encoded by rhaA. Rhea 23161, 23163; KEGG R02437; MetaNetX MNXR104038.
- ATP + L-Rhamnulose → ADP + H+ + L-Rhamnulose 1-phosphate in the cytosol. Rhamnulokinase (EC 2.7.1.5), encoded by rhaB. Rhea 20119, 20117; KEGG R03014; MetaNetX MNXR104039.
- ATP + Alpha-D-Ribose 1-phosphate → ADP + H+ + D-Ribose 1,5-bisphosphate in the cytosol. Ribose 1-phosphokinase, no gene assigned. Rhea 29776, 29775; MetaNetX MNXR103408.
- ATP + D-Ribose 1,5-bisphosphate → ADP + 5-Phospho-alpha-D-ribose 1-diphosphate in the cytosol. Ribose-1,5-bisphosphokinase (EC 2.7.4.23), encoded by phnN. Rhea 20110, 20111; KEGG R06836; MetaNetX MNXR103407.
- H2O + Alpha-D-Ribose 5-phosphate → Phosphate + D-Ribose in the periplasm. Ribose 5-phosphate phosphatase, encoded by aphA. MetaNetX MNXR103410.
- L-tartrate → H2O + Oxaloacetate in the cytosol. L(+)-tartrate dehydratase (EC 4.2.1.32), encoded by ddtA and ttdB. Rhea 15413, 15416; KEGG R00339; MetaNetX MNXR104718.
- 2-Oxoglutarate + O2 + Taurine → Aminoacetaldehyde + CO2 + H+ + Sulfite + Succinate in the cytosol. Taurine dioxygenase (EC 1.14.11.17), encoded by tauD. Rhea 15909, 15910; KEGG R05320; MetaNetX MNXR104730.
- H2O + Trehalose → 2 D-Glucose in the periplasm. Alpha,alpha-trehalase (periplasm) (EC 3.2.1.28), encoded by treA. Rhea 20868, 20869; KEGG R00010, R06103; MetaNetX MNXR95163.
- H2O + UDP-N-acetyl-D-galactosamine → N-Acetyl-D-galactosamine 1-phosphate + 2 H+ + UMP in the periplasm. UDP-N-acetyl-D-galactosamine pyrophosphohydrolase (periplasm) (EC 3.6.1.45), encoded by ushA. MetaNetX MNXR105017.
- N-Acetyl-D-galactosamine 1-phosphate + H2O → N-Acetyl-D-galactosamine + Phosphate in the periplasm. N-acetyl-D-galactosamine 1-phosphatase (periplasm) (EC 3.1.3.10), no gene assigned. MetaNetX MNXR95233.
- H2O + UDP-N-acetyl-D-glucosamine → N-Acetyl-D-glucosamine 1-phosphate + 2 H+ + UMP in the periplasm. UDP-N-acetyl-D-glucosamine pyrophosphohydrolase (periplasm) (EC 3.6.1.45), encoded by ushA. MetaNetX MNXR105020.
- N-Acetyl-D-glucosamine 1-phosphate + H2O → N-Acetyl-D-glucosamine + Phosphate in the periplasm. N-acetyl-D-glucosamine 1-phosphatase (periplasm) (EC 3.1.3.10), no gene assigned. MetaNetX MNXR95245.
- H2O + UDPglucose → D-Glucose 1-phosphate + 2 H+ + UMP in the periplasm. UDPglucose pyrophosphohydrolase (EC 3.6.1.8, 3.6.1.45, 3.6.1.9), encoded by ushA. Rhea 29558, 29557; KEGG R00287; MetaNetX MNXR143430.
- H2O + UDP-D-glucuronate → D-Glucuronate 1-phosphate + 2 H+ + UMP in the periplasm. UDP-D-glucuronate pyrophosphohydrolase (periplasm), encoded by ushA. Rhea 29562, 29559; MetaNetX MNXR105055.
- D-Glucuronate 1-phosphate + H2O → D-Glucuronate + Phosphate in the periplasm. Glucuronate 1-phosphate phosphatase (periplasm), no gene assigned. MetaNetX MNXR100480.
- H2O + UDPgalactose → Alpha-D-Galactose 1-phosphate + 2 H+ + UMP in the periplasm. UDPgalactose pyrophosphohydrolase (EC 3.6.1.45), encoded by ushA. MetaNetX MNXR105060.
- Alpha-D-Galactose 1-phosphate + H2O → D-Galactose + Phosphate in the periplasm. D-galactose 1-phosphatase (EC 3.1.3.94), encoded by agp. Rhea 29316, 29317; KEGG R10622; MetaNetX MNXR99922.
- D-Xylose ⇌ D-Xylulose in the cytosol. Xylose isomerase (EC 5.3.1.5), encoded by xylA. Rhea 22818, 22816; KEGG R01432; MetaNetX MNXR105253.
- ATP + D-Xylulose → ADP + H+ + D-Xylulose 5-phosphate in the cytosol. Xylulokinase (EC 2.7.1.17), encoded by araB or xylB. Rhea 10966, 10965; KEGG R01639; MetaNetX MNXR105255.
- H2O + Uridine → D-Ribose + Uracil in the cytosol. Uridine hydrolase (EC 3.2.2.3), encoded by EcSMS35_2309 or EcSMS35_0672 or rihC. Rhea 15580, 15578; KEGG R01080; MetaNetX MNXR105161.
- ATP + D-Tagatose-1-phosphate → ADP + H+ + D-Tagatose 1,6-biphosphate in the cytosol. D Tagatose 1 phosphate kinase, encoded by pfkB. MetaNetX MNXR104664.
- 6 H2O + Myo-Inositol hexakisphosphate → Myo-Inositol + 6 Phosphate in the periplasm. Phytase (periplasm), encoded by appA. MetaNetX MNXR102659.
- Chitobiose-6-phosphate + H2O → N-Acetyl-D-glucosamine 6-phosphate + N-Acetyl-D-glucosamine in the cytosol. Chitobiose-6-phosphate hydrolase, encoded by chbF. MetaNetX MNXR96671. Closed in the default model.
- Cellobiose 6 phosphate → D-Glucose 6-phosphate + D-Glucose in the cytosol. Cellobiose hydrolase (EC 3.2.1.86), encoded by EcSMS35_1637. KEGG R06112, R00839; MetaNetX MNXR96758.
- Cellobiose → 2 D-Glucose in the cytosol. Cellobiose hydrolase (EC 3.2.1.21, 3.2.1.74), encoded by EcSMS35_1637. KEGG R00306, R06104; MetaNetX MNXR96241.
- H2O + Salicin → 2-(Hydroxymethyl)phenol + D-Glucose in the cytosol. Salicin hydrolase (EC 3.2.1.21), encoded by EcSMS35_1637. MetaNetX MNXR104263.
- D Arabinose ⇌ D-Ribulose in the cytosol. L-fucose isomerase (EC 5.3.1.3), encoded by fucI. Rhea 13849, 13852; KEGG R01577; MetaNetX MNXR95909.
- N Acetyl D galactosamine 6 phosphate → D-Tagatose 6-phosphate in the cytosol. Galactosamine-6-phosphate isomerase, encoded by EcSMS35_3440. MetaNetX MNXR95235.
- Gamma-glutamyl-gamma-butyraldehyde + H2O + Nicotinamide adenine dinucleotide phosphate ⇌ Gamma-glutamyl-gamma aminobutyric acid + 2 H+ + Nicotinamide adenine dinucleotide phosphate - reduced in the cytosol. Gamma-glutamyl-gamma aminobutyric acid dehydrogenase (EC 1.2.1.-), encoded by puuC. Rhea 28410, 28412; KEGG R07418; MetaNetX MNXR100113.
- Gamma-glutamyl-gamma aminobutyric acid + H2O → 4-Aminobutanoate + L-Glutamate in the cytosol. Gamma-glutamyl-gamma-aminobutyric acid hydrolase (EC 3.5.1.94), encoded by puuD. Rhea 19740, 19739; KEGG R07419; MetaNetX MNXR100114.
- ATP + L-Glutamate + Putrescine → ADP + Gamma-glutamyl-putrescine + H+ + Phosphate in the cytosol. Gamma glutamyl putrescine synthase (EC 6.3.1.11), encoded by puuA. MetaNetX MNXR100132.
- Gamma-glutamyl-putrescine + H2O + O2 → Gamma-glutamyl-gamma-butyraldehyde + Hydrogen peroxide + Ammonium in the cytosol. Gamma glutamyl putrescine oxidase, encoded by puuB. MetaNetX MNXR100131.